Reaction: Magnesium sulfate hepahydrate (MNXM531642) [side 1] = Magnesium sulfate hepahydrate (MNXM531642) [side 2]
Mass and charge balanced. Transport between compartments.
Compounds:
- Magnesium sulfate hepahydrate (MNXM531642; seedM:cpd30713), H14MgO11S, charge 0, SMILES O=S(=O)([O-])[O-].[H]O[H].[H]O[H].[H]O[H].[H]O[H].[H]O[H].[H]O[H].[H]O[H].[Mg+2]

The same reaction in each source database:
- ModelSEED: Magnesium sulfate hepahydrate [inside] = Magnesium sulfate hepahydrate [outside]

Names: TrnRxn_cpd30713

Source identifiers: ModelSEED rxn39163
MetaNetX MNXR182770
